CMIP (Homo sapiens): relations recorded in Comparative Toxicogenomics Database

CMIP is affected by (-)-epigallocatechin 3-gallate [PMID 22079256]; Aflatoxin B2 alpha [PMID 30157460]; Arsenic Trioxide [PMID 25555879]; L-ascorbic acid [PMID 25555879]; Lactic Acid [PMID 30851411]; aflatoxin B1 [PMID 30157460]; all-trans-retinoic acid [PMID 20488242, 33167477]; atrazine [PMID 22378314]; benzo[a]pyrene [PMID 20106945, 21632981, 27901495, 30157460]; benzo[e]pyrene [PMID 30157460]; bisphenol A [PMID 31601247, 33376534]; butan-1-ol [PMID 29432896]; butanal [PMID 26079696]; cadmium atom [PMID 35301059]; caffeine [PMID 35688186]; calcitriol [PMID 16002434]; cisplatin [PMID 19561079, 27594783]; cobalt dichloride [PMID 19320972]; coumarin [PMID 35688186]; dicrotophos [PMID 28302478]; doxorubicin [PMID 29803840]; ethanol [PMID 29432896]; fulvestrant [PMID 31601247]; lead(0) [PMID 28903495]; leflunomide [PMID 28988120].
CMIP is affected by menadione [PMID 20044591]; methapyrilene [PMID 30157460]; nickel sulfate [PMID 22714537]; ozone [PMID 35430440]; paracetamol [PMID 29067470, 33387578]; potassium chromate [PMID 22079256]; temozolomide [PMID 31758290]; thimerosal [PMID 27188386]; valproic acid [PMID 29154799]; vorinostat [PMID 27188386].